MNXR100004: Galactosyltransferase I LPS R1 core synthesis

Reaction: UDP + R1 galactosyl glucosyl glucosyl glucosyl inner core oligosaccharide lipid A = UDP-alpha-D-galactose + R1 glucosyl glucosyl glucosyl inner core oligosaccharide lipid A
Not balanced or not checked.
Compounds:
- UDP (MNXM1102128; chebi:58223), C9H11N2O12P2, charge -3, SMILES O=C1C=CN([C@@H]2O[C@H](COP(=O)([O-])OP(=O)([O-])[O-])[C@@H](O)[C@H]2O)C(=O)N1
- R1 galactosyl glucosyl glucosyl glucosyl inner core oligosaccharide lipid A (MNXM148499; biggM:gagggicolipaAR1)
- UDP-alpha-D-galactose (MNXM1104754; chebi:66914), C15H22N2O17P2, charge -2, SMILES O=C1C=CN([C@@H]2O[C@H](COP(=O)([O-])OP(=O)([O-])O[C@H]3O[C@H](CO)[C@H](O)[C@H](O)[C@H]3O)[C@@H](O)[C@H]2O)C(=O)N1
- R1 glucosyl glucosyl glucosyl inner core oligosaccharide lipid A (MNXM149175; biggM:gggicolipaAR1)

The same reaction in each source database:
- BiGG GALR1TRA1 (Galactosyltransferase I LPS R1 core synthesis): H+ + UDP C9H11N2O12P2 + R1 galactosyl glucosyl glucosyl glucosyl inner core oligosaccharide lipid A C155H250N2O83P4 = UDPgalactose + R1 glucosyl glucosyl glucosyl inner core oligosaccharide lipid A C149H240N2O78P4
